REG1CP (regenerating islet-derived 1 pseudogene)
Signalling relations curated in SPIKE. Organism: Homo sapiens.

Interacts with: BAG6 (Y2H) [PMID 16169070]